RHEA:37655: 1-tetradecanoyl-sn-glycero-3-phosphocholine + hexadecanoyl-CoA = 1-tetradecanoyl-2-hexadecanoyl-sn-glycero-3-phosphocholine + CoA

Left side:
- 1-tetradecanoyl-sn-glycero-3-phosphocholine [1-myristoyl-sn-glycero-3-phosphocholine]: CHEBI:64489; formula C22H46NO7P, charge 0; SMILES CCCCCCCCCCCCCC(=O)OC[C@@H](O)COP(=O)([O-])OCC[N+](C)(C)C
- hexadecanoyl-CoA [palmitoyl-CoA(4−)]: CHEBI:57379; formula C37H62N7O17P3S, charge -4; SMILES CCCCCCCCCCCCCCCC(=O)SCCNC(=O)CCNC(=O)[C@H](O)C(C)(C)COP(=O)([O-])OP(=O)([O-])OC[C@H]1O[C@@H](n2cnc3c(N)ncnc32)[C@H](O)[C@@H]1OP(=O)([O-])[O-]
Right side:
- 1-tetradecanoyl-2-hexadecanoyl-sn-glycero-3-phosphocholine [1-myristoyl-2-palmitoyl-sn-glycero-3-phosphocholine]: CHEBI:75062; formula C38H76NO8P, charge 0; SMILES CCCCCCCCCCCCCCCC(=O)O[C@H](COC(=O)CCCCCCCCCCCCC)COP(=O)([O-])OCC[N+](C)(C)C
- CoA [coenzyme A(4−)]: CHEBI:57287; formula C21H32N7O16P3S, charge -4; SMILES CC(C)(COP(=O)([O-])OP(=O)([O-])OC[C@H]1O[C@@H](n2cnc3c(N)ncnc32)[C@H](O)[C@@H]1OP(=O)([O-])[O-])[C@@H](O)C(=O)NCCC(=O)NCCS
Reaction SMILES (left to right): [H][C@@](O)(COC(=O)CCCCCCCCCCCCC)COP(=O)([O-])OCC[N+](C)(C)C.CCCCCCCCCCCCCCCC(=O)SCCNC(=O)CCNC(=O)[C@H](O)C(C)(C)COP(=O)([O-])OP(=O)([O-])OC[C@H]1O[C@@H](N2C=NC3=C2N=CN=C3N)[C@H](O)[C@@H]1OP(=O)([O-])[O-]>>CCCCCCCCCCCCCCCC(=O)O[C@H](COC(=O)CCCCCCCCCCCCC)COP(=O)([O-])OCC[N+](C)(C)C.CC(C)(COP(=O)([O-])OP(=O)([O-])OC[C@H]1O[C@@H](N2C=NC3=C2N=CN=C3N)[C@H](O)[C@@H]1OP(=O)([O-])[O-])[C@@H](O)C(=O)NCCC(=O)NCCS
Status: approved, chemically balanced.
Gene Ontology function: GO:0047184 1-acylglycerophosphocholine O-acyltransferase activity
Specific form of: a 1-acyl-sn-glycero-3-phosphocholine + hexadecanoyl-CoA = 1-acyl-2-hexadecanoyl-sn-glycero-3-phosphocholine + CoA (RHEA:37803)

Enzymes curated in Swiss-Prot (8 proteins, 5 organisms):
- Homo sapiens (Human): LPCAT3, Lysophospholipid acyltransferase 5 (Q6P1A2; physiological direction left-to-right; experimental; PMID:18195019); LPCAT1, Lysophosphatidylcholine acyltransferase 1 (Q8NF37; physiological direction left-to-right; by similarity)
- Mus musculus (Mouse): Lpcat1, Lysophosphatidylcholine acyltransferase 1 (Q3TFD2; physiological direction left-to-right; experimental; PMID:16704971); Lpcat3, Lysophospholipid acyltransferase 5 (Q91V01; physiological direction left-to-right; by similarity)
- Bos taurus (Bovine): LPCAT3, Lysophospholipid acyltransferase 5 (Q3SZL3; physiological direction left-to-right; by similarity)
- Danio rerio (Zebrafish) (Brachydanio rerio): lpcat1, Lysophosphatidylcholine acyltransferase 1 (Q1LWG4; physiological direction left-to-right; by similarity)
- Rattus norvegicus (Rat): Lpcat1, Lysophosphatidylcholine acyltransferase 1 (Q1HAQ0; physiological direction left-to-right; by similarity); Lpcat3, Lysophospholipid acyltransferase 5 (Q5FVN0; physiological direction left-to-right; by similarity)

Literature: PMID:18195019, PMID:16704971
